Category: Neointima Formation
Organism: Homo sapiens
Source: DisGeNet, disease

Members (5):
- AGT, ATP7A, KLF5, MMP2, MMP9